MNXR201127: C-phycoerythrin beta-cysteine-48/59 phycoerythrobilin lyase

Reaction: phycoerythrobilin-L-cysteinyl(48)/L-cysteinyl(59)-[C-phycoerythrin beta-subunit] (MNXM1563277) = apo-L-cysteinyl(48)/L-cysteinyl(59)-[C-phycoerythrin beta-subunit] (MNXM1563278) + (2R,3E)-phycoerythrobilin (MNXM728550)
Not balanced or not checked.
Compounds:
- phycoerythrobilin-L-cysteinyl(48)/L-cysteinyl(59)-[C-phycoerythrin beta-subunit] (MNXM1563277; rheaG:17530)
- apo-L-cysteinyl(48)/L-cysteinyl(59)-[C-phycoerythrin beta-subunit] (MNXM1563278; rheaG:17531)
- (2R,3E)-phycoerythrobilin (MNXM728550; chebi:85276), C33H36N4O6, charge -2, SMILES C=CC1=C(C)[C@@H](CC2=C(C)C(CCC(=O)[O-])=C(/C=C3\N=C(/C=C4\NC(=O)[C@H](C)\C4=C/C)C(C)=C3CCC(=O)[O-])N2)NC1=O
EC numbers: 4.4.1.40 (C-phycoerythrin beta-cysteine-48/59 phycoerythrobilin lyase)

The same reaction in each source database:
- Rhea 68628: phycoerythrobilin-L-cysteinyl(48)/L-cysteinyl(59)-[C-phycoerythrin beta-subunit] = apo-L-cysteinyl(48)/L-cysteinyl(59)-[C-phycoerythrin beta-subunit] + (2R,3E)-phycoerythrobilin
